TRNA modification in Pseudomonas syringae pv. tomato (strain ATCC BAA-871 / DC3000)

Class: tRNA modification

Member: tRNA-cytidine(32) 2-sulfurtransferase, gene ttcA (PSPTO_1684), UniProt Q885Z7, EC 2.8.1.-
  cytidine(32) in tRNA + S-sulfanyl-L-cysteinyl-[cysteine desulfurase] + AH2 + ATP => 2-thiocytidine(32) in tRNA + L-cysteinyl-[cysteine desulfurase] + A + AMP + diphosphate + H(+) [RHEA:57048]
  Cofactors: Mg(2+), [4Fe-4S] cluster
  Location: Cytoplasm
  Function: Catalyzes the ATP-dependent 2-thiolation of cytidine in position 32 of tRNA, to form 2-thiocytidine (s(2)C32). The sulfur atoms are provided by the cysteine/cysteine desulfurase (IscS) system.
  Evidence for the pathway: by sequence model
